(4R)-limonene degradation in Rhodococcus erythropolis (Arthrobacter picolinophilus)

Class: Terpene metabolism

Sub-pathway: (1S,4R)-1-hydroxylimonen-2-one from (4R)-limonene
Step 1 of 3: Limonene 1,2-monooxygenase, gene limB, UniProt Q9EUT9, EC 1.14.13.107
  (4S)-limonene + NADPH + O2 + H(+) = limonene 1,2-epoxide + NADP(+) + H2O [RHEA:26085]
  (4S)-limonene + NADH + O2 + H(+) = limonene 1,2-epoxide + NAD(+) + H2O [RHEA:26089]
  (4R)-limonene + NADH + O2 + H(+) = limonene 1,2-epoxide + NAD(+) + H2O [RHEA:26093]
  (4R)-limonene + NADPH + O2 + H(+) = limonene 1,2-epoxide + NADP(+) + H2O [RHEA:26097]
  Cofactors: FAD
  Function: Acts on both enantiomers of limonene by their NAD-dependent epoxidation at the 1,2 double bond forming limonene-1,2-epoxide.
Step 2 of 3: Limonene-1,2-epoxide hydrolase, gene limA, UniProt Q9ZAG3, EC 3.3.2.8
  limonene 1,2-epoxide + H2O = limonene-1,2-diol [RHEA:10700] PMID:9748436
  Function: Catalyzes the conversion of limonene-1,2-epoxide to limonene-1,2-diol. Can use both the (-) and (+) isomers of limonene-1,2-epoxide as substrates and also has some activity with 1-methylcyclohexene oxide, cyclohexene oxide and indene oxide as substrates.
